# ZBTB44
Organism: Homo sapiens
Identifier: Q8NCP5
Protein name: Zinc finger and BTB domain-containing protein 44

Regulation collected from pathway and interaction resources:
1. ATM (Serine-protein kinase ATM) acts on ZBTB44 [SPIKE; PMID 17525332]
2. Signalling regulators without a cited paper, each activates ZBTB44: ACVR1, PAK1 [Wang]; CDK4 [PhosphoNetworks, Wang]
3. Binding partners, no direction known: SMAD1 [HPRD, SPIKE; PMID 15231748, 16189514]

Intercellular roles and location: intracellular